Curated chemical-gene interactions, Comparative Toxicogenomics Database
Organism: Danio rerio

The compound results in increased expression of mRNA:
- col2a1a, tbxta (PMID 16797628)

The compound affects the expression of mRNA:
- myod1 (PMID 16797628)

Interactions in context:
- the compound inhibits the reaction [bisphenol A results in increased expression of IFNG1 mRNA] (PMID 29195089)
- the compound inhibits the reaction [bisphenol S results in increased expression of IFNG1 mRNA] (PMID 29195089)
- the compound inhibits the reaction [4,4'-bisphenol F results in increased expression of IL1B mRNA] (PMID 29195089)
- the compound inhibits the reaction [bisphenol A results in increased expression of IL1B mRNA] (PMID 29195089)
- the compound inhibits the reaction [bisphenol S results in increased expression of IL1B mRNA] (PMID 29195089)
- the compound inhibits the reaction [bisphenol A results in increased expression of IL6 mRNA] (PMID 29195089)
- the compound inhibits the reaction [bisphenol A results in increased expression of TNFA mRNA] (PMID 29195089)
- the compound inhibits the reaction [bisphenol S results in increased expression of TNFA mRNA] (PMID 29195089)

Compound: pyrrolidine dithiocarbamic acid (MeSH C020972)
